Methylnaltrexone bromide (JAN/USAN)
KEGG drug D06618
Also called: Relistor (TN)

## Properties
  Formula: C21H26NO4. Br
  Exact mass: 435.1045
  Mol weight: 436.34

## Efficacy
  Laxative, Opioid receptor antagonist

## Targets
  OPRM1

## Pathways of the targets
  Neuroactive ligand-receptor interaction (hsa04080)

## Class
  Analgesic
  DG01586  Opioid receptor antagonist
  Gastrointestinal agent
  DG01770  Laxative

## Classification
  Anatomical Therapeutic Chemical (ATC) classification > A ALIMENTARY TRACT AND METABOLISM > A06 DRUGS FOR CONSTIPATION > A06A DRUGS FOR CONSTIPATION > A06AH Peripheral opioid receptor antagonists > A06AH01 Methylnaltrexone bromide
  USP drug classification > Gastrointestinal Agents > Anti-constipation Agents > Methylnaltrexone
  Drug groups > Analgesic > DG01586  Opioid receptor antagonist
  Drug groups > Gastrointestinal agent > DG01770  Laxative
  Target-based classification of drugs > G Protein-coupled receptors > Rhodopsin family > Opioid > OPRM1
  New drug approvals in the USA [br08319.html] > New molecular entities and new therapeutic biological products
  New drug approvals in Europe [br08329.html] > European public assessment reports (EPAR) authorised medicine
  New drug approvals in the USA, Europe and Japan [br08328.html] > Approval dates by FDA, EMA and PMDA

## Comment
  Treatment of peripheral side effects of opioid therapy
  ATC code: A06AH01
  Product: D06618<US>
  Product (mixture): D10751<US>

## Cross-references
  CAS: 73232-52-7
  PubChem: 47208269
  LigandBox: D06618
